aspartate/glutamate leucyltransferase
Rhea reaction RHEA:50412

Enzyme classification: EC 2.3.2.29, aspartate/glutamate leucyltransferase
Equation: N-terminal L-glutamyl-[protein] + L-leucyl-tRNA(Leu) = N-terminal L-leucyl-L-glutamyl-[protein] + tRNA(Leu) + H(+)
Left side:
- N-terminal L-glutamyl-[protein]: GENERIC:12668; reactive part L-glutamyl group (CHEBI:64721)
- L-leucyl-tRNA(Leu): GENERIC:9622; reactive part 3'-(L-leucyl)adenylyl group (CHEBI:78494)
Right side:
- N-terminal L-leucyl-L-glutamyl-[protein]: GENERIC:12664; reactive part N-terminal L-leucyl-L-glutamate residue (CHEBI:133041)
- tRNA(Leu): GENERIC:9613; reactive part AMP 3'-end residue (CHEBI:78442)
- H(+) [hydron]: CHEBI:15378; formula H, charge 1; SMILES [H+]
Reaction SMILES (left to right): *C(=O)[C@@H]([NH3+])CCC(=O)[O-].*P(=O)([O-])OC[C@H]1O[C@@H](N2C=NC3=C(N)N=CN=C32)[C@H](O)[C@@H]1OC(=O)[C@@H]([NH3+])CC(C)C>>*C(=O)[C@H](CCC(=O)[O-])NC(=O)[C@@H]([NH3+])CC(C)C.*P(=O)([O-])OC[C@H]1O[C@@H](N2C=NC3=C(N)N=CN=C32)[C@H](O)[C@@H]1O.[H+]
Status: approved, chemically balanced.
Cross-references: MetaCyc RXN-17898

Enzymes curated in Swiss-Prot (191 proteins, 191 organisms):
- Agrobacterium fabrum (strain C58 / ATCC 33970) (Agrobacterium tumefaciens (strain C58)): bpt, Aspartate/glutamate leucyltransferase (Q8UG81; experimental; PMID:16492767)
- Mesorhizobium japonicum (strain LMG 29417 / CECT 9101 / MAFF 303099) (Mesorhizobium loti (strain MAFF 303099)): bpt, Aspartate/glutamate leucyltransferase (Q983E4; experimental; PMID:16492767)
- Vibrio vulnificus (strain CMCP6): bpt, Aspartate/glutamate leucyltransferase (Q8DAR7; experimental; PMID:16492767)
- Acidovorax ebreus (strain TPSY) (Diaphorobacter sp. (strain TPSY)): bpt, Aspartate/glutamate leucyltransferase (B9MJA6; by sequence model)
- Acidovorax sp. (strain JS42): bpt, Aspartate/glutamate leucyltransferase (A1W7D8; by sequence model)
- Acinetobacter baumannii (strain AB0057): bpt, Aspartate/glutamate leucyltransferase (B7I7S8; by sequence model)
- Acinetobacter baumannii (strain ACICU): bpt, Aspartate/glutamate leucyltransferase (B2HUQ9; by sequence model)
- Acinetobacter baumannii (strain ATCC 17978 / DSM 105126 / CIP 53.77 / LMG 1025 / NCDC KC755 / 5377): bpt, Aspartate/glutamate leucyltransferase (A3M311; by sequence model)
- Acinetobacter baumannii (strain AYE): bpt, Aspartate/glutamate leucyltransferase (B0V8X8; by sequence model)
- Acinetobacter baumannii (strain SDF): bpt, Aspartate/glutamate leucyltransferase (B0VTF8; by sequence model)
- Acinetobacter baylyi (strain ATCC 33305 / BD413 / ADP1): bpt, Aspartate/glutamate leucyltransferase (Q6FDS2; by sequence model)
- Aeromonas hydrophila subsp. hydrophila (strain ATCC 7966 / DSM 30187 / BCRC 13018 / CCUG 14551 / JCM 1027 / KCTC 2358 / NCIMB 9240 / NCTC 8049): bpt, Aspartate/glutamate leucyltransferase (A0KJD9; by sequence model)
- Aeromonas salmonicida (strain A449): bpt, Aspartate/glutamate leucyltransferase (A4SNL5; by sequence model)
- Afipia carboxidovorans (strain ATCC 49405 / DSM 1227 / KCTC 32145 / OM5) (Oligotropha carboxidovorans): bpt, Aspartate/glutamate leucyltransferase (B6JGH2; by sequence model)
- Albidiferax ferrireducens (strain ATCC BAA-621 / DSM 15236 / T118) (Rhodoferax ferrireducens): bpt, Aspartate/glutamate leucyltransferase (Q21VY8; by sequence model)
- Alcanivorax borkumensis (strain ATCC 700651 / DSM 11573 / NCIMB 13689 / SK2): bpt, Aspartate/glutamate leucyltransferase (Q0VQ13; by sequence model)
- Alkalilimnicola ehrlichii (strain ATCC BAA-1101 / DSM 17681 / MLHE-1): bpt, Aspartate/glutamate leucyltransferase (Q0A7X7; by sequence model)
- Aromatoleum aromaticum (strain DSM 19018 / LMG 30748 / EbN1) (Azoarcus sp. (strain EbN1)): bpt, Aspartate/glutamate leucyltransferase (Q5P1A8; by sequence model)
- Azorhizobium caulinodans (strain ATCC 43989 / DSM 5975 / JCM 20966 / LMG 6465 / NBRC 14845 / NCIMB 13405 / ORS 571): bpt, Aspartate/glutamate leucyltransferase (A8HXU1; by sequence model)
- Bordetella avium (strain 197N): bpt, Aspartate/glutamate leucyltransferase (Q2KW46; by sequence model)
- Bordetella bronchiseptica (strain ATCC BAA-588 / NCTC 13252 / RB50) (Alcaligenes bronchisepticus): bpt, Aspartate/glutamate leucyltransferase (Q7WGE5; by sequence model)
- Bordetella parapertussis (strain 12822 / ATCC BAA-587 / NCTC 13253): bpt, Aspartate/glutamate leucyltransferase (Q7W4W7; by sequence model)
- Bordetella pertussis (strain Tohama I / ATCC BAA-589 / NCTC 13251): bpt, Aspartate/glutamate leucyltransferase (Q7VTR8; by sequence model)
- Bordetella petrii (strain ATCC BAA-461 / DSM 12804 / CCUG 43448 / CIP 107267 / Se-1111R): bpt, Aspartate/glutamate leucyltransferase (A9I8M3; by sequence model)
- Bradyrhizobium diazoefficiens (strain JCM 10833 / BCRC 13528 / IAM 13628 / NBRC 14792 / USDA 110): bpt, Aspartate/glutamate leucyltransferase (Q89K72; by sequence model)
- Bradyrhizobium sp. (strain BTAi1 / ATCC BAA-1182): bpt, Aspartate/glutamate leucyltransferase (A5EKJ1; by sequence model)
- Bradyrhizobium sp. (strain ORS 278): bpt, Aspartate/glutamate leucyltransferase (A4YWA5; by sequence model)
- Brucella abortus (strain 2308): bpt, Aspartate/glutamate leucyltransferase (Q2YNA4; by sequence model)
- Brucella abortus (strain S19): bpt, Aspartate/glutamate leucyltransferase (B2S504; by sequence model)
- Brucella abortus biovar 1 (strain 9-941): bpt, Aspartate/glutamate leucyltransferase (Q57DZ4; by sequence model)
- Brucella anthropi (strain ATCC 49188 / DSM 6882 / CCUG 24695 / JCM 21032 / LMG 3331 / NBRC 15819 / NCTC 12168 / Alc 37) (Ochrobactrum anthropi): bpt, Aspartate/glutamate leucyltransferase (A6X1Z7; by sequence model)
- Brucella canis (strain ATCC 23365 / NCTC 10854 / RM-666): bpt, Aspartate/glutamate leucyltransferase (A9MAD7; by sequence model)
- Brucella melitensis biotype 1 (strain ATCC 23456 / CCUG 17765 / NCTC 10094 / 16M): bpt, Aspartate/glutamate leucyltransferase (P63646; by sequence model)
- Brucella melitensis biotype 2 (strain ATCC 23457): bpt, Aspartate/glutamate leucyltransferase (C0RI93; by sequence model)
- Brucella ovis (strain ATCC 25840 / 63/290 / NCTC 10512): bpt, Aspartate/glutamate leucyltransferase (A5VPT9; by sequence model)
- Brucella suis (strain ATCC 23445 / NCTC 10510): bpt, Aspartate/glutamate leucyltransferase (B0CL81; by sequence model)
- Brucella suis biovar 1 (strain 1330): bpt, Aspartate/glutamate leucyltransferase (P63647; by sequence model)
- Burkholderia ambifaria (strain ATCC BAA-244 / DSM 16087 / CCUG 44356 / LMG 19182 / AMMD) (Burkholderia cepacia (strain AMMD)): bpt, Aspartate/glutamate leucyltransferase (Q0BFQ9; by sequence model)
- Burkholderia ambifaria (strain MC40-6): bpt, Aspartate/glutamate leucyltransferase (B1YPI7; by sequence model)
- Burkholderia cenocepacia (strain ATCC BAA-245 / DSM 16553 / LMG 16656 / NCTC 13227 / J2315 / CF5610) (Burkholderia cepacia (strain J2315)): bpt, Aspartate/glutamate leucyltransferase (B4E8N5; by sequence model)
- Burkholderia cenocepacia (strain HI2424): bpt, Aspartate/glutamate leucyltransferase (A0K730; by sequence model)
- Burkholderia lata (strain ATCC 17760 / DSM 23089 / LMG 22485 / NCIMB 9086 / R18194 / 383): bpt, Aspartate/glutamate leucyltransferase (Q39GX4; by sequence model)
- Burkholderia mallei (strain ATCC 23344): bpt, Aspartate/glutamate leucyltransferase (Q62K46; by sequence model)
- Burkholderia mallei (strain NCTC 10229): bpt, Aspartate/glutamate leucyltransferase (A2S373; by sequence model)
- Burkholderia mallei (strain NCTC 10247): bpt, Aspartate/glutamate leucyltransferase (A3MJ99; by sequence model)
- Burkholderia mallei (strain SAVP1): bpt, Aspartate/glutamate leucyltransferase (A1V4A4; by sequence model)
- Burkholderia multivorans (strain ATCC 17616 / 249): bpt, Aspartate/glutamate leucyltransferase (A9AJX3; by sequence model)
- Burkholderia orbicola (strain AU 1054): bpt, Aspartate/glutamate leucyltransferase (Q1BWM3; by sequence model)
- Burkholderia orbicola (strain MC0-3): bpt, Aspartate/glutamate leucyltransferase (B1K0S5; by sequence model)
- Burkholderia pseudomallei (strain 1106a): bpt, Aspartate/glutamate leucyltransferase (A3NUS2; by sequence model)
- Burkholderia pseudomallei (strain 1710b): bpt, Aspartate/glutamate leucyltransferase (Q3JSS7; by sequence model)
- Burkholderia pseudomallei (strain 668): bpt, Aspartate/glutamate leucyltransferase (A3N926; by sequence model)
- Burkholderia pseudomallei (strain K96243): bpt, Aspartate/glutamate leucyltransferase (Q63TV2; by sequence model)
- Burkholderia thailandensis (strain ATCC 700388 / DSM 13276 / CCUG 48851 / CIP 106301 / E264): bpt, Aspartate/glutamate leucyltransferase (Q2SVM0; by sequence model)
- Burkholderia vietnamiensis (strain G4 / LMG 22486) (Burkholderia cepacia (strain R1808)): bpt, Aspartate/glutamate leucyltransferase (A4JE23; by sequence model)
- Campylobacter jejuni (strain RM1221): bpt, Aspartate/glutamate leucyltransferase (Q5HU66; by sequence model)
- Campylobacter jejuni subsp. doylei (strain ATCC BAA-1458 / RM4099 / 269.97): bpt, Aspartate/glutamate leucyltransferase (A7H303; by sequence model)
- Campylobacter jejuni subsp. jejuni serotype O:2 (strain ATCC 700819 / NCTC 11168): bpt, Aspartate/glutamate leucyltransferase (Q9PNQ6; by sequence model)
- Campylobacter jejuni subsp. jejuni serotype O:23/36 (strain 81-176): bpt, Aspartate/glutamate leucyltransferase (A1W023; by sequence model)
- Campylobacter jejuni subsp. jejuni serotype O:6 (strain 81116 / NCTC 11828): bpt, Aspartate/glutamate leucyltransferase (A8FM84; by sequence model)
- Caulobacter vibrioides (strain ATCC 19089 / CIP 103742 / CB 15) (Caulobacter crescentus): bpt, Aspartate/glutamate leucyltransferase (Q9A7Z5; by sequence model)
- Caulobacter vibrioides (strain NA1000 / CB15N) (Caulobacter crescentus): bpt, Aspartate/glutamate leucyltransferase (B8GVD8; by sequence model)
- Cellvibrio japonicus (strain Ueda107) (Pseudomonas fluorescens subsp. cellulosa): bpt, Aspartate/glutamate leucyltransferase (B3PL52; by sequence model)
- Cereibacter sphaeroides (strain ATCC 17023 / DSM 158 / JCM 6121 / CCUG 31486 / LMG 2827 / NBRC 12203 / NCIMB 8253 / ATH 2.4.1.) (Rhodobacter sphaeroides): bpt, Aspartate/glutamate leucyltransferase (Q3J340; by sequence model)
- Cereibacter sphaeroides (strain ATCC 17029 / ATH 2.4.9) (Rhodobacter sphaeroides): bpt, Aspartate/glutamate leucyltransferase (A3PJ90; by sequence model)
- Cereibacter sphaeroides (strain KD131 / KCTC 12085) (Rhodobacter sphaeroides): bpt, Aspartate/glutamate leucyltransferase (B9KRL8; by sequence model)
- Chelativorans sp. (strain BNC1): bpt, Aspartate/glutamate leucyltransferase (Q11JA2; by sequence model)
- Chromobacterium violaceum (strain ATCC 12472 / DSM 30191 / JCM 1249 / CCUG 213 / NBRC 12614 / NCIMB 9131 / NCTC 9757 / MK): bpt, Aspartate/glutamate leucyltransferase (Q7NX30; by sequence model)
- Chromohalobacter israelensis (strain ATCC BAA-138 / DSM 3043 / CIP 106854 / NCIMB 13768 / 1H11) (Chromohalobacter salexigens): bpt, Aspartate/glutamate leucyltransferase (Q1QUS3; by sequence model)
- Colwellia psychrerythraea (strain 34H / ATCC BAA-681) (Vibrio psychroerythus): bpt, Aspartate/glutamate leucyltransferase (Q480P3; by sequence model)
- Cupriavidus metallidurans (strain ATCC 43123 / DSM 2839 / NBRC 102507 / CH34) (Ralstonia metallidurans): bpt, Aspartate/glutamate leucyltransferase (Q1LP26; by sequence model)
- Cupriavidus necator (strain ATCC 17699 / DSM 428 / KCTC 22496 / NCIMB 10442 / H16 / Stanier 337) (Ralstonia eutropha): bpt, Aspartate/glutamate leucyltransferase (Q0KBT3; by sequence model)
- Cupriavidus pinatubonensis (strain JMP 134 / LMG 1197) (Cupriavidus necator (strain JMP 134)): bpt, Aspartate/glutamate leucyltransferase (Q472J5; by sequence model)
- Cupriavidus taiwanensis (strain DSM 17343 / BCRC 17206 / CCUG 44338 / CIP 107171 / LMG 19424 / R1) (Ralstonia taiwanensis (strain LMG 19424)): bpt, Aspartate/glutamate leucyltransferase (B3R4T1; by sequence model)
- Dechloromonas aromatica (strain RCB): bpt, Aspartate/glutamate leucyltransferase (Q47GT0; by sequence model)
- Delftia acidovorans (strain DSM 14801 / SPH-1): bpt, Aspartate/glutamate leucyltransferase (A9BME3; by sequence model)
- Dinoroseobacter shibae (strain DSM 16493 / NCIMB 14021 / DFL 12): bpt, Aspartate/glutamate leucyltransferase (A8LSL0; by sequence model)
- Ectopseudomonas mendocina (strain ymp) (Pseudomonas mendocina): bpt, Aspartate/glutamate leucyltransferase (A4XUY1; by sequence model)
- Gillisella ampelina (strain ATCC BAA-846 / DSM 112012 / S4) (Agrobacterium vitis): bpt, Aspartate/glutamate leucyltransferase (B9JV68; by sequence model)
- Gluconacetobacter diazotrophicus (strain ATCC 49037 / DSM 5601 / CCUG 37298 / CIP 103539 / LMG 7603 / PAl5): bpt, Aspartate/glutamate leucyltransferase (A9HRQ0; by sequence model)
- Gluconobacter oxydans (strain 621H) (Gluconobacter suboxydans): bpt, Aspartate/glutamate leucyltransferase (Q5FUV3; by sequence model)
- Granulibacter bethesdensis (strain ATCC BAA-1260 / CGDNIH1): bpt, Aspartate/glutamate leucyltransferase (Q0BTF8; by sequence model)
- Hahella chejuensis (strain KCTC 2396): bpt, Aspartate/glutamate leucyltransferase (Q2SJK9; by sequence model)
- Halorhodospira halophila (strain DSM 244 / SL1) (Ectothiorhodospira halophila (strain DSM 244 / SL1)): bpt, Aspartate/glutamate leucyltransferase (A1WWV3; by sequence model)
- Helicobacter hepaticus (strain ATCC 51449 / 3B1): bpt, Aspartate/glutamate leucyltransferase (P59794; by sequence model)
- Herminiimonas arsenicoxydans: bpt, Aspartate/glutamate leucyltransferase (A4G7T6; by sequence model)
- Hyphomonas neptunium (strain ATCC 15444): bpt, Aspartate/glutamate leucyltransferase (Q0C3S3; by sequence model)
- Jannaschia sp. (strain CCS1): bpt, Aspartate/glutamate leucyltransferase (Q28R42; by sequence model)
- Janthinobacterium sp. (strain Marseille) (Minibacterium massiliensis): bpt, Aspartate/glutamate leucyltransferase (A6T105; by sequence model)
- Leptospira borgpetersenii serovar Hardjo-bovis (strain JB197): bpt, Aspartate/glutamate leucyltransferase (Q04SK8; by sequence model)
- Leptospira borgpetersenii serovar Hardjo-bovis (strain L550): bpt, Aspartate/glutamate leucyltransferase (Q050N5; by sequence model)
- Leptospira interrogans serogroup Icterohaemorrhagiae serovar Lai (strain 56601): bpt, Aspartate/glutamate leucyltransferase (Q8F4R6; by sequence model)
- Leptospira interrogans serogroup Icterohaemorrhagiae serovar copenhageni (strain Fiocruz L1-130): bpt, Aspartate/glutamate leucyltransferase (Q72R21; by sequence model)
- Leptothrix cholodnii (strain ATCC 51168 / LMG 8142 / SP-6) (Leptothrix discophora (strain SP-6)): bpt, Aspartate/glutamate leucyltransferase (B1Y1E7; by sequence model)
- Maricaulis maris (strain MCS10) (Caulobacter maris): bpt, Aspartate/glutamate leucyltransferase (Q0APD6; by sequence model)
- Marinobacter nauticus (strain ATCC 700491 / DSM 11845 / VT8) (Marinobacter aquaeolei): bpt, Aspartate/glutamate leucyltransferase (A1U1G9; by sequence model)
- Methylibium petroleiphilum (strain ATCC BAA-1232 / LMG 22953 / PM1): bpt, Aspartate/glutamate leucyltransferase (A2SFU1; by sequence model)
- Methylobacillus flagellatus (strain ATCC 51484 / DSM 6875 / VKM B-1610 / KT): bpt1, Aspartate/glutamate leucyltransferase (Q1H2E4; by sequence model)
- Methylobacterium nodulans (strain LMG 21967 / CNCM I-2342 / ORS 2060): bpt, Aspartate/glutamate leucyltransferase (B8IPM0; by sequence model)
- Methylobacterium sp. (strain 4-46): bpt, Aspartate/glutamate leucyltransferase (B0UJ71; by sequence model)
- Methylorubrum extorquens (strain CM4 / NCIMB 13688) (Methylobacterium extorquens): bpt, Aspartate/glutamate leucyltransferase (B7KPZ2; by sequence model)
- Methylorubrum extorquens (strain PA1) (Methylobacterium extorquens): bpt, Aspartate/glutamate leucyltransferase (A9VY56; by sequence model)
- Methylorubrum populi (strain ATCC BAA-705 / NCIMB 13946 / BJ001) (Methylobacterium populi): bpt, Aspartate/glutamate leucyltransferase (B1ZJU3; by sequence model)
- Nitrobacter hamburgensis (strain DSM 10229 / NCIMB 13809 / X14): bpt, Aspartate/glutamate leucyltransferase (Q1QL63; by sequence model)
- Nitrobacter winogradskyi (strain ATCC 25391 / DSM 10237 / CIP 104748 / NCIMB 11846 / Nb-255): bpt, Aspartate/glutamate leucyltransferase (Q3SRC0; by sequence model)
- Nitrosococcus oceani (strain ATCC 19707 / BCRC 17464 / JCM 30415 / NCIMB 11848 / C-107): bpt, Aspartate/glutamate leucyltransferase (Q3J7Z6; by sequence model)
- Nitrosomonas europaea (strain ATCC 19718 / CIP 103999 / KCTC 2705 / NBRC 14298): bpt, Aspartate/glutamate leucyltransferase (Q82ST4; by sequence model)
- Nitrosospira multiformis (strain ATCC 25196 / NCIMB 11849 / C 71): bpt, Aspartate/glutamate leucyltransferase (Q2Y5H6; by sequence model)
- Novosphingobium aromaticivorans (strain ATCC 700278 / DSM 12444 / CCUG 56034 / CIP 105152 / NBRC 16084 / F199): bpt, Aspartate/glutamate leucyltransferase (Q2G9C7; by sequence model)
- Paraburkholderia phymatum (strain DSM 17167 / CIP 108236 / LMG 21445 / STM815) (Burkholderia phymatum): bpt, Aspartate/glutamate leucyltransferase (B2JKL8; by sequence model)
- Paraburkholderia phytofirmans (strain DSM 17436 / LMG 22146 / PsJN) (Burkholderia phytofirmans): bpt, Aspartate/glutamate leucyltransferase (B2T3H8; by sequence model)
- Paraburkholderia xenovorans (strain LB400): bpt, Aspartate/glutamate leucyltransferase (Q13ZM2; by sequence model)
- Paracidovorax citrulli (strain AAC00-1) (Acidovorax citrulli): bpt, Aspartate/glutamate leucyltransferase (A1TRT1; by sequence model)
- Paracoccus denitrificans (strain Pd 1222): bpt, Aspartate/glutamate leucyltransferase (A1B416; by sequence model)
- Paramagnetospirillum magneticum (strain ATCC 700264 / AMB-1) (Magnetospirillum magneticum): bpt, Aspartate/glutamate leucyltransferase (Q2W440; by sequence model)
- Parvibaculum lavamentivorans (strain DS-1 / DSM 13023 / NCIMB 13966): bpt, Aspartate/glutamate leucyltransferase (A7HX57; by sequence model)
- Phenylobacterium zucineum (strain HLK1): bpt, Aspartate/glutamate leucyltransferase (B4RBQ2; by sequence model)
- Polaromonas naphthalenivorans (strain CJ2): bpt, Aspartate/glutamate leucyltransferase (A1VN09; by sequence model)
- Polaromonas sp. (strain JS666 / ATCC BAA-500): bpt, Aspartate/glutamate leucyltransferase (Q12B44; by sequence model)
- Polynucleobacter asymbioticus (strain DSM 18221 / CIP 109841 / QLW-P1DMWA-1) (Polynucleobacter necessarius subsp. asymbioticus): bpt, Aspartate/glutamate leucyltransferase (A4SWU6; by sequence model)
- Polynucleobacter necessarius subsp. necessarius (strain STIR1): bpt, Aspartate/glutamate leucyltransferase (B1XV76; by sequence model)
- Pseudoalteromonas atlantica (strain T6c / ATCC BAA-1087): bpt, Aspartate/glutamate leucyltransferase (Q15TA0; by sequence model)
- Pseudomonas aeruginosa (strain ATCC 15692 / DSM 22644 / CIP 104116 / JCM 14847 / LMG 12228 / 1C / PRS 101 / PAO1): bpt, Aspartate/glutamate leucyltransferase (Q9I0M0; by sequence model)
- Pseudomonas aeruginosa (strain LESB58): bpt, Aspartate/glutamate leucyltransferase (B7UV23; by sequence model)
- Pseudomonas aeruginosa (strain UCBPP-PA14): bpt, Aspartate/glutamate leucyltransferase (Q02NB0; by sequence model)
- Pseudomonas entomophila (strain DSM 28517 / CCUG 61470 / CECT 7985 / L48): bpt, Aspartate/glutamate leucyltransferase (Q1IBD6; by sequence model)
- Pseudomonas fluorescens (strain ATCC BAA-477 / NRRL B-23932 / Pf-5): bpt, Aspartate/glutamate leucyltransferase (Q4K9V0; by sequence model)
- Pseudomonas fluorescens (strain Pf0-1): bpt, Aspartate/glutamate leucyltransferase (Q3KA78; by sequence model)
- Pseudomonas fluorescens (strain SBW25): bpt, Aspartate/glutamate leucyltransferase (C3JY60; by sequence model)
- Pseudomonas paraeruginosa (strain DSM 24068 / PA7) (Pseudomonas aeruginosa (strain PA7)): bpt, Aspartate/glutamate leucyltransferase (A6V4G8; by sequence model)
- Pseudomonas putida (strain ATCC 47054 / DSM 6125 / CFBP 8728 / NCIMB 11950 / KT2440): bpt, Aspartate/glutamate leucyltransferase (Q88FS6; by sequence model)
- Pseudomonas putida (strain ATCC 700007 / DSM 6899 / JCM 31910 / BCRC 17059 / LMG 24140 / F1): bpt, Aspartate/glutamate leucyltransferase (A5W1H0; by sequence model)
- Pseudomonas putida (strain GB-1): bpt, Aspartate/glutamate leucyltransferase (B0KLX4; by sequence model)
- Pseudomonas putida (strain W619): bpt, Aspartate/glutamate leucyltransferase (B1JBE6; by sequence model)
- Pseudomonas savastanoi pv. phaseolicola (strain 1448A / Race 6) (Pseudomonas syringae pv. phaseolicola (strain 1448A / Race 6)): bpt, Aspartate/glutamate leucyltransferase (Q48H68; by sequence model)
- Pseudomonas syringae pv. syringae (strain B728a): bpt, Aspartate/glutamate leucyltransferase (Q4ZRK9; by sequence model)
- Pseudomonas syringae pv. tomato (strain ATCC BAA-871 / DC3000): bpt, Aspartate/glutamate leucyltransferase (Q87ZS3; by sequence model)
- Ralstonia nicotianae (strain ATCC BAA-1114 / GMI1000) (Ralstonia solanacearum): bpt, Aspartate/glutamate leucyltransferase (Q8XYZ0; by sequence model)
- Ralstonia pickettii (strain 12J): bpt, Aspartate/glutamate leucyltransferase (B2UFW5; by sequence model)
- Rhizobium etli (strain ATCC 51251 / DSM 11541 / JCM 21823 / NBRC 15573 / CFN 42): bpt, Aspartate/glutamate leucyltransferase (Q2KA31; by sequence model)
- Rhizobium johnstonii (strain DSM 114642 / LMG 32736 / 3841) (Rhizobium leguminosarum bv. viciae): bpt, Aspartate/glutamate leucyltransferase (Q1MIV1; by sequence model)
- Rhizobium leguminosarum bv. trifolii (strain WSM2304): bpt, Aspartate/glutamate leucyltransferase (B5ZX28; by sequence model)
- Rhizobium meliloti (strain 1021) (Ensifer meliloti) (Sinorhizobium meliloti): bpt, Aspartate/glutamate leucyltransferase (Q92KF8; by sequence model)
- Rhizobium rhizogenes (strain K84 / ATCC BAA-868) (Agrobacterium radiobacter): bpt, Aspartate/glutamate leucyltransferase (B9JCW7; by sequence model)
- Rhizorhabdus wittichii (strain DSM 6014 / CCUG 31198 / JCM 15750 / NBRC 105917 / EY 4224 / RW1) (Sphingomonas wittichii): bpt, Aspartate/glutamate leucyltransferase (A5V8Y6; by sequence model)
- Rhodopseudomonas palustris (strain ATCC BAA-98 / CGA009): bpt, Aspartate/glutamate leucyltransferase (Q6N6A7; by sequence model)
- Rhodopseudomonas palustris (strain BisA53): bpt, Aspartate/glutamate leucyltransferase (Q07M86; by sequence model)
- Rhodopseudomonas palustris (strain BisB18): bpt, Aspartate/glutamate leucyltransferase (Q214I7; by sequence model)
- Rhodopseudomonas palustris (strain BisB5): bpt, Aspartate/glutamate leucyltransferase (Q136V2; by sequence model)
- Rhodopseudomonas palustris (strain HaA2): bpt, Aspartate/glutamate leucyltransferase (Q2IWT7; by sequence model)
- Rhodopseudomonas palustris (strain TIE-1): bpt, Aspartate/glutamate leucyltransferase (B3QJI8; by sequence model)
- Rhodospirillum rubrum (strain ATCC 11170 / ATH 1.1.1 / DSM 467 / LMG 4362 / NCIMB 8255 / S1): bpt, Aspartate/glutamate leucyltransferase (Q2RTA0; by sequence model)
- Roseobacter denitrificans (strain ATCC 33942 / OCh 114) (Erythrobacter sp. (strain OCh 114)) (Roseobacter denitrificans): bpt, Aspartate/glutamate leucyltransferase (Q165K9; by sequence model)
- Ruegeria pomeroyi (strain ATCC 700808 / DSM 15171 / DSS-3) (Silicibacter pomeroyi): bpt, Aspartate/glutamate leucyltransferase (Q5LQC3; by sequence model)
- Ruegeria sp. (strain TM1040) (Silicibacter sp.): bpt, Aspartate/glutamate leucyltransferase (Q1GIA1; by sequence model)
- Saccharophagus degradans (strain 2-40 / ATCC 43961 / DSM 17024): bpt, Aspartate/glutamate leucyltransferase (Q21K29; by sequence model)
- Shewanella amazonensis (strain ATCC BAA-1098 / SB2B): bpt, Aspartate/glutamate leucyltransferase (A1S7A3; by sequence model)
- Shewanella oneidensis (strain ATCC 700550 / JCM 31522 / CIP 106686 / LMG 19005 / NCIMB 14063 / MR-1): bpt, Aspartate/glutamate leucyltransferase (Q8EDW7; by sequence model)
- Shewanella putrefaciens (strain CN-32 / ATCC BAA-453): bpt, Aspartate/glutamate leucyltransferase (A4Y7L3; by sequence model)
- Shewanella sp. (strain ANA-3): bpt, Aspartate/glutamate leucyltransferase (A0KW19; by sequence model)
- Shewanella sp. (strain MR-4): bpt, Aspartate/glutamate leucyltransferase (Q0HJP1; by sequence model)
- Shewanella sp. (strain MR-7): bpt, Aspartate/glutamate leucyltransferase (Q0HVY7; by sequence model)
- Sinorhizobium medicae (strain WSM419) (Ensifer medicae): bpt, Aspartate/glutamate leucyltransferase (A6U7N6; by sequence model)
- Sphingomonas elodea: bpt, Aspartate/glutamate leucyltransferase (P59795; by sequence model)
- Sphingopyxis alaskensis (strain DSM 13593 / LMG 18877 / RB2256) (Sphingomonas alaskensis): bpt, Aspartate/glutamate leucyltransferase (Q1GWA7; by sequence model)
- Stenotrophomonas maltophilia (strain K279a): bpt, Aspartate/glutamate leucyltransferase (B2FTC1; by sequence model)
- Stenotrophomonas maltophilia (strain R551-3): bpt, Aspartate/glutamate leucyltransferase (B4SP02; by sequence model)
- Stutzerimonas stutzeri (strain A1501) (Pseudomonas stutzeri): bpt, Aspartate/glutamate leucyltransferase (A4VLV4; by sequence model)
- Teredinibacter turnerae (strain ATCC 39867 / T7901): bpt, Aspartate/glutamate leucyltransferase (C5BIJ7; by sequence model)
- Thiobacillus denitrificans (strain ATCC 25259 / T1): bpt, Aspartate/glutamate leucyltransferase (Q3SH94; by sequence model)
- Variovorax paradoxus (strain S110): bpt, Aspartate/glutamate leucyltransferase (C5CYP5; by sequence model)
- Verminephrobacter eiseniae (strain EF01-2): bpt, Aspartate/glutamate leucyltransferase (A1WNY2; by sequence model)
- Vibrio campbellii (strain ATCC BAA-1116): bpt, Aspartate/glutamate leucyltransferase (A7N1L8; by sequence model)
- Vibrio cholerae serotype O1 (strain ATCC 39315 / El Tor Inaba N16961): bpt, Aspartate/glutamate leucyltransferase (Q9KRA6; by sequence model)
- Vibrio cholerae serotype O1 (strain ATCC 39541 / Classical Ogawa 395 / O395): bpt, Aspartate/glutamate leucyltransferase (A5F7F2; by sequence model)
- Vibrio cholerae serotype O1 (strain M66-2): bpt, Aspartate/glutamate leucyltransferase (C3LN58; by sequence model)
- Vibrio parahaemolyticus serotype O3:K6 (strain RIMD 2210633): bpt, Aspartate/glutamate leucyltransferase (Q87QY2; by sequence model)
- Vibrio vulnificus (strain YJ016): bpt, Aspartate/glutamate leucyltransferase (Q7MJ43; by sequence model)
- Xanthobacter versatilis: bpt, Aspartate/glutamate leucyltransferase (A7INB9; by sequence model)
- Xanthomonas campestris pv. campestris (strain 8004): bpt, Aspartate/glutamate leucyltransferase (Q4US26; by sequence model)
- Xanthomonas campestris pv. campestris (strain ATCC 33913 / DSM 3586 / NCPPB 528 / LMG 568 / P 25): bpt, Aspartate/glutamate leucyltransferase (Q8PBH8; by sequence model)
- Xanthomonas campestris pv. campestris (strain B100): bpt, Aspartate/glutamate leucyltransferase (B0RY43; by sequence model)
- Xanthomonas citri pv. citri (strain 306): bpt, Aspartate/glutamate leucyltransferase (Q8PN34; by sequence model)
- Xanthomonas euvesicatoria pv. vesicatoria (strain 85-10) (Xanthomonas campestris pv. vesicatoria): bpt, Aspartate/glutamate leucyltransferase (Q3BW59; by sequence model)
- Xanthomonas oryzae pv. oryzae (strain KACC10331 / KXO85): bpt, Aspartate/glutamate leucyltransferase (Q5H2F6; by sequence model)
- Xanthomonas oryzae pv. oryzae (strain MAFF 311018): bpt, Aspartate/glutamate leucyltransferase (Q2P5C8; by sequence model)
- Xanthomonas oryzae pv. oryzae (strain PXO99A): bpt, Aspartate/glutamate leucyltransferase (B2STA8; by sequence model)
- Xylella fastidiosa (strain 9a5c): bpt, Aspartate/glutamate leucyltransferase (Q9PEL0; by sequence model)
- Xylella fastidiosa (strain M12): bpt, Aspartate/glutamate leucyltransferase (B0U219; by sequence model)
- Xylella fastidiosa (strain M23): bpt, Aspartate/glutamate leucyltransferase (B2I7M5; by sequence model)
- Xylella fastidiosa (strain Temecula1 / ATCC 700964): bpt, Aspartate/glutamate leucyltransferase (Q87EJ8; by sequence model)

Literature: PMID:16492767
